Glucose (part 5 of 16)
Mus musculus, Comparative Toxicogenomics Database, MeSH D005947

- GPD2 protein inhibits the reaction [Glucose results in increased abundance of Glucose-6-Phosphate] (PMID 31974165)
- GPD2 protein inhibits the reaction [Glucose results in increased expression of TXNIP mRNA] (PMID 31974165)
- [Potassium Chloride co-treated with Diazoxide] inhibits the reaction [[GPD2 mutant form co-treated with Aminooxyacetic Acid] inhibits the reaction [Glucose results in increased secretion of INS1 protein]] (PMID 10464266)
- [lard co-treated with Cholesterol, Dietary co-treated with Dietary Sucrose co-treated with Fructose co-treated with Glucose co-treated with Herbicides] results in decreased expression of GPHA2 mRNA (PMID 37567420)
- fucoxanthin inhibits the reaction [Glucose results in decreased expression of GPM6B mRNA] (PMID 33448797)
- [lard co-treated with Cholesterol, Dietary co-treated with Dietary Sucrose co-treated with Fructose co-treated with Glucose] results in increased expression of GPNMB mRNA (PMID 37567420)
- [lard co-treated with Cholesterol, Dietary co-treated with Dietary Sucrose co-treated with Fructose co-treated with Glucose co-treated with 2,4-Dichlorophenoxyacetic Acid] results in decreased expression of GPR151 mRNA (PMID 37567420)
- [lard co-treated with Cholesterol, Dietary co-treated with Dietary Sucrose co-treated with Fructose co-treated with Glucose co-treated with 2,4-Dichlorophenoxyacetic Acid] results in increased expression of GPR171 mRNA (PMID 37567420)
- [lard co-treated with Cholesterol, Dietary co-treated with Dietary Sucrose co-treated with Fructose co-treated with Glucose] results in decreased expression of GPR85 mRNA (PMID 37567420)
- [lard co-treated with Cholesterol, Dietary co-treated with Dietary Sucrose co-treated with Fructose co-treated with Glucose] results in decreased expression of GPR87 mRNA (PMID 37567420)
- [lard co-treated with Cholesterol, Dietary co-treated with Dietary Sucrose co-treated with Fructose co-treated with Glucose co-treated with Glyphosate] results in decreased expression of GPRIN1 mRNA (PMID 37567420)
- [Fatty Acids, Nonesterified co-treated with Glucose] results in increased expression of GPT protein (PMID 39059604)
- jujuboside A inhibits the reaction [[Fatty Acids, Nonesterified co-treated with Glucose] results in increased expression of GPT protein] (PMID 39059604)
- ebselen inhibits the reaction [GPX1 gene mutant form inhibits the reaction [Glucose results in increased secretion of INS1 protein]] (PMID 23795780)
- GPX1 gene mutant form inhibits the reaction [Glucose results in increased secretion of INS1 protein] (PMID 23795780)
- [lard co-treated with Cholesterol, Dietary co-treated with Dietary Sucrose co-treated with Fructose co-treated with Glucose co-treated with Glyphosate] results in increased expression of GRAP2 mRNA (PMID 37567420)
- [lard co-treated with Cholesterol, Dietary co-treated with Dietary Sucrose co-treated with Fructose co-treated with Glucose] results in increased expression of GREM1 mRNA (PMID 37567420)
- [lard co-treated with Cholesterol, Dietary co-treated with Dietary Sucrose co-treated with Fructose co-treated with Glucose co-treated with Glyphosate] results in decreased expression of GREM2 mRNA (PMID 37567420)
- fucoxanthin inhibits the reaction [Glucose results in decreased expression of GRIN1 mRNA] (PMID 33448797)
- Glucose results in increased expression of and results in increased cleavage of GSDMD protein (PMID 34212273)
- GSDMD protein affects the reaction [Glucose results in increased secretion of IL18 protein] (PMID 34212273)
- GSDMD protein affects the reaction [Glucose results in increased secretion of IL1B protein] (PMID 34212273)
- Hirudins inhibits the reaction [Glucose results in increased expression of and results in increased cleavage of GSDMD protein] (PMID 34212273)
- IRF2 protein affects the reaction [Glucose results in increased expression of and results in increased cleavage of GSDMD protein] (PMID 34212273)
- IRF2 protein affects the reaction [Glucose results in increased expression of GSDMD mRNA] (PMID 34212273)
- dorsomorphin inhibits the reaction [[Resveratrol results in increased phosphorylation of GSK3B protein] which results in increased uptake of Glucose] (PMID 22180358)
- Eucalyptol inhibits the reaction [Glucose results in increased expression of GSK3B protein] (PMID 31483951)
- gastrodin inhibits the reaction [Glucose results in decreased phosphorylation of GSK3B protein] (PMID 33764184)
- [Resveratrol results in increased phosphorylation of GSK3B protein] which results in increased uptake of Glucose (PMID 22180358)
- RHOA protein inhibits the reaction [Eucalyptol inhibits the reaction [Glucose results in increased expression of GSK3B protein]] (PMID 31483951)
- RHOA protein promotes the reaction [Glucose results in increased expression of GSK3B protein] (PMID 31483951)
- [lard co-treated with Cholesterol, Dietary co-treated with Dietary Sucrose co-treated with Fructose co-treated with Glucose co-treated with 2,4-Dichlorophenoxyacetic Acid] results in decreased expression of GSSOS1 mRNA (PMID 37567420)
- [lard co-treated with Cholesterol, Dietary co-treated with Dietary Sucrose co-treated with Fructose co-treated with Glucose] results in decreased expression of GSSOS2 mRNA (PMID 37567420)
- [lard co-treated with Cholesterol, Dietary co-treated with Dietary Sucrose co-treated with Fructose co-treated with Glucose co-treated with 2,4-Dichlorophenoxyacetic Acid] results in decreased expression of GUCY2E mRNA (PMID 37567420)
- fucoxanthin inhibits the reaction [Glucose results in decreased expression of GULO mRNA] (PMID 33448797)
- [lard co-treated with Cholesterol, Dietary co-treated with Dietary Sucrose co-treated with Fructose co-treated with Glucose co-treated with Glyphosate] results in increased expression of GVIN1 mRNA (PMID 37567420)
- fucoxanthin inhibits the reaction [Glucose results in increased expression of GYPC mRNA] (PMID 33448797)
- [lard co-treated with Cholesterol, Dietary co-treated with Dietary Sucrose co-treated with Fructose co-treated with Glucose co-treated with Glyphosate] results in increased expression of GZMB mRNA (PMID 37567420)
- [lard co-treated with Cholesterol, Dietary co-treated with Dietary Sucrose co-treated with Fructose co-treated with Glucose co-treated with Glyphosate] results in increased expression of H2-AB1 mRNA (PMID 37567420)
- Glucose promotes the reaction [Bupivacaine results in increased expression of H2AX protein] (PMID 31672611)
- [lard co-treated with Cholesterol, Dietary co-treated with Dietary Sucrose co-treated with Fructose co-treated with Glucose co-treated with Glyphosate] results in increased expression of H2-DMA mRNA (PMID 37567420)
- [lard co-treated with Cholesterol, Dietary co-treated with Dietary Sucrose co-treated with Fructose co-treated with Glucose co-treated with Glyphosate] results in increased expression of H2-DMB1 mRNA (PMID 37567420)
- [lard co-treated with Cholesterol, Dietary co-treated with Dietary Sucrose co-treated with Fructose co-treated with Glucose co-treated with Glyphosate] results in increased expression of H2-K1 mRNA (PMID 37567420)
- [lard co-treated with Cholesterol, Dietary co-treated with Dietary Sucrose co-treated with Fructose co-treated with Glucose co-treated with Glyphosate] results in increased expression of H2-M2 mRNA (PMID 37567420)
- [lard co-treated with Cholesterol, Dietary co-treated with Dietary Sucrose co-treated with Fructose co-treated with Glucose co-treated with Glyphosate] results in increased expression of H2-M3 mRNA (PMID 37567420)
- [lard co-treated with Cholesterol, Dietary co-treated with Dietary Sucrose co-treated with Fructose co-treated with Glucose co-treated with Glyphosate] results in increased expression of H2-Q5 mRNA (PMID 37567420)
- [lard co-treated with Cholesterol, Dietary co-treated with Dietary Sucrose co-treated with Fructose co-treated with Glucose co-treated with Glyphosate] results in increased expression of H2-Q7 mRNA (PMID 37567420)
- [lard co-treated with Cholesterol, Dietary co-treated with Dietary Sucrose co-treated with Fructose co-treated with Glucose co-treated with Glyphosate] results in increased expression of H2-T10 mRNA (PMID 37567420)
- [lard co-treated with Cholesterol, Dietary co-treated with Dietary Sucrose co-treated with Fructose co-treated with Glucose] results in decreased expression of HALR1 mRNA (PMID 37567420)
- [lard co-treated with Cholesterol, Dietary co-treated with Dietary Sucrose co-treated with Fructose co-treated with Glucose co-treated with 2,4-Dichlorophenoxyacetic Acid] results in increased expression of HAMP mRNA (PMID 37567420)
- [lard co-treated with Cholesterol, Dietary co-treated with Dietary Sucrose co-treated with Fructose co-treated with Glucose co-treated with 2,4-Dichlorophenoxyacetic Acid] results in increased expression of HAPLN1 mRNA (PMID 37567420)
- [lard co-treated with Cholesterol, Dietary co-treated with Dietary Sucrose co-treated with Fructose co-treated with Glucose] results in increased expression of HAVCR1 mRNA (PMID 37567420)
- [lard co-treated with Cholesterol, Dietary co-treated with Dietary Sucrose co-treated with Fructose co-treated with Glucose co-treated with Herbicides] results in decreased expression of HC mRNA (PMID 37567420)
- [lard co-treated with Cholesterol, Dietary co-treated with Dietary Sucrose co-treated with Fructose co-treated with Glucose] results in increased expression of HC mRNA (PMID 37567420)
- [lard co-treated with Cholesterol, Dietary co-treated with Dietary Sucrose co-treated with Fructose co-treated with Glucose] results in increased expression of HCAR2 mRNA (PMID 37567420)
- [lard co-treated with Cholesterol, Dietary co-treated with Dietary Sucrose co-treated with Fructose co-treated with Glucose co-treated with 2,4-Dichlorophenoxyacetic Acid] results in decreased expression of HCRT mRNA (PMID 37567420)
- Glucose promotes the reaction [HDAC1 protein binds to TUG1 promoter] (PMID 32467232)
- [lard co-treated with Cholesterol, Dietary co-treated with Dietary Sucrose co-treated with Fructose co-treated with Glucose] results in decreased expression of HDC mRNA (PMID 37567420)
- [lard co-treated with Cholesterol, Dietary co-treated with Dietary Sucrose co-treated with Fructose co-treated with Glucose] results in increased expression of HECTD2OS mRNA (PMID 37567420)
- fucoxanthin inhibits the reaction [Glucose results in decreased expression of HHAT mRNA] (PMID 33448797)
- [lard co-treated with Cholesterol, Dietary co-treated with Dietary Sucrose co-treated with Fructose co-treated with Glucose co-treated with 2,4-Dichlorophenoxyacetic Acid] results in increased expression of HHIPL1 mRNA (PMID 37567420)
- 2-Methoxyestradiol inhibits the reaction [Glucose results in increased expression of HIF1A protein] (PMID 21617913)
- 3-(5'-hydroxymethyl-2'-furyl)-1-benzylindazole inhibits the reaction [Glucose results in increased expression of HIF1A protein] (PMID 21617913)
- [3-(5'-hydroxymethyl-2'-furyl)-1-benzylindazole results in decreased activity of HIF1A protein] results in decreased susceptibility to [Oxygen deficiency co-treated with Glucose deficiency] (PMID 23108914)
- [Glucose co-treated with Oxygen deficiency] promotes the reaction [Pyruvaldehyde binds to and results in decreased activity of HIF1A protein] (PMID 18227068)
- [Glucose co-treated with SOD2 gene mutant form] results in decreased expression of HIF1A protein (PMID 19429140)
- [Glucose deficiency co-treated with Oxygen deficiency] results in increased expression of HIF1A protein (PMID 33759271)
- MIR186 mRNA inhibits the reaction [[Glucose deficiency co-treated with Oxygen deficiency] results in increased expression of HIF1A protein] (PMID 33759271)
- [Oxygen deficiency co-treated with Glucose deficiency] results in increased expression of HIF1A mRNA (PMID 23108914)
- [Oxygen deficiency co-treated with Glucose deficiency] results in increased expression of HIF1A protein (PMID 19228841, 23108914)
- [lard co-treated with Cholesterol, Dietary co-treated with Dietary Sucrose co-treated with Fructose co-treated with Glucose co-treated with Herbicides] results in decreased expression of HIPK4 mRNA (PMID 37567420)
- [lard co-treated with Cholesterol, Dietary co-treated with Dietary Sucrose co-treated with Fructose co-treated with Glucose co-treated with Glyphosate] results in increased expression of HK3 mRNA (PMID 37567420)
- imeglimin inhibits the reaction [Glucose results in increased expression of HMGB1 mRNA] (PMID 38334676)
- imeglimin inhibits the reaction [Glucose results in increased expression of HMGB1 protein] (PMID 38334676)
- NLRP3 protein promotes the reaction [Glucose results in increased secretion of HMGB1 protein] (PMID 27783111)
- [lard co-treated with Cholesterol, Dietary co-treated with Dietary Sucrose co-treated with Fructose co-treated with Glucose co-treated with Glyphosate] results in increased expression of HMMR mRNA (PMID 37567420)
- 2-(4-morpholinyl)-8-phenyl-4H-1-benzopyran-4-one inhibits the reaction [SMARCA4A protein promotes the reaction [Glucose results in increased expression of HMOX1 protein]] (PMID 33270355)
- Antioxidants inhibits the reaction [Glucose results in increased expression of HMOX1 mRNA] (PMID 19489000)
- Glucose deficiency promotes the reaction [Simvastatin results in increased expression of HMOX1 mRNA] (PMID 17928392)
- Glucose deficiency promotes the reaction [Simvastatin results in increased expression of HMOX1 protein] (PMID 17928392)
- [lard co-treated with Cholesterol, Dietary co-treated with Dietary Sucrose co-treated with Fructose co-treated with Glucose co-treated with 2,4-Dichlorophenoxyacetic Acid] results in increased expression of HMOX1 mRNA (PMID 37567420)
- MIR144 mRNA inhibits the reaction [[Oxygen deficiency co-treated with Glucose deficiency] results in increased expression of HMOX1 mRNA] (PMID 29457851)
- NFE2L2 mutant form inhibits the reaction [Glucose deficiency promotes the reaction [Simvastatin results in increased expression of HMOX1 mRNA]] (PMID 17928392)
- [Oxygen deficiency co-treated with Glucose deficiency] results in increased expression of HMOX1 mRNA (PMID 29457851)
- SMARCA4A protein promotes the reaction [Glucose results in increased expression of HMOX1 protein] (PMID 33270355)
- zinc protoporphyrin inhibits the reaction [Glucose deficiency promotes the reaction [Simvastatin results in increased expression of HMOX1 protein]] (PMID 17928392)
- [lard co-treated with Cholesterol, Dietary co-treated with Dietary Sucrose co-treated with Fructose co-treated with Glucose co-treated with Herbicides] results in decreased expression of HOXA2 mRNA (PMID 37567420)
- [lard co-treated with Cholesterol, Dietary co-treated with Dietary Sucrose co-treated with Fructose co-treated with Glucose] results in increased expression of HP mRNA (PMID 37567420)
- [lard co-treated with Cholesterol, Dietary co-treated with Dietary Sucrose co-treated with Fructose co-treated with Glucose] results in decreased expression of HRG mRNA (PMID 37567420)
- [lard co-treated with Cholesterol, Dietary co-treated with Dietary Sucrose co-treated with Fructose co-treated with Glucose] results in decreased expression of HS6ST2 mRNA (PMID 37567420)
- [lard co-treated with Cholesterol, Dietary co-treated with Dietary Sucrose co-treated with Fructose co-treated with Glucose co-treated with 2,4-Dichlorophenoxyacetic Acid] results in decreased expression of HSF2BP mRNA (PMID 37567420)
- [imeglimin co-treated with Glucose] results in increased expression of HSPA1A mRNA (PMID 34588186)
- [imeglimin co-treated with Glucose] results in increased expression of HSPA1B mRNA (PMID 34588186)
- [lard co-treated with Cholesterol, Dietary co-treated with Dietary Sucrose co-treated with Fructose co-treated with Glucose] results in decreased expression of HSPA1L mRNA (PMID 37567420)
- 2-aminoethoxydiphenyl borate inhibits the reaction [Glucose results in increased expression of HSPA5 protein] (PMID 30076216)
- Gadolinium inhibits the reaction [Glucose results in increased expression of HSPA5 protein] (PMID 30076216)
- Glucose affects the reaction [bisphenol A results in decreased expression of HSPA5 protein] (PMID 21705745)
- waixenicin A inhibits the reaction [Glucose results in increased expression of HSPA5 protein] (PMID 30076216)
- [lard co-treated with Cholesterol, Dietary co-treated with Dietary Sucrose co-treated with Fructose co-treated with Glucose] results in increased expression of HTRA3 mRNA (PMID 37567420)
- fucoxanthin inhibits the reaction [Glucose results in decreased expression of HUNK mRNA] (PMID 33448797)
- [lard co-treated with Cholesterol, Dietary co-treated with Dietary Sucrose co-treated with Fructose co-treated with Glucose] results in decreased expression of HYAL4 mRNA (PMID 37567420)
- [lard co-treated with Cholesterol, Dietary co-treated with Dietary Sucrose co-treated with Fructose co-treated with Glucose] results in increased expression of HYDIN mRNA (PMID 37567420)
- fucoxanthin inhibits the reaction [Glucose results in decreased expression of ICA1L mRNA] (PMID 33448797)
- fucoxanthin inhibits the reaction [Glucose results in decreased expression of ICAM5 mRNA] (PMID 33448797)
- [lard co-treated with Cholesterol, Dietary co-treated with Dietary Sucrose co-treated with Fructose co-treated with Glucose] results in decreased expression of IDI1 mRNA (PMID 37567420)
- [lard co-treated with Cholesterol, Dietary co-treated with Dietary Sucrose co-treated with Fructose co-treated with Glucose co-treated with Glyphosate] results in increased expression of IFI204 mRNA (PMID 37567420)
- [lard co-treated with Cholesterol, Dietary co-treated with Dietary Sucrose co-treated with Fructose co-treated with Glucose] results in increased expression of IFI205 mRNA (PMID 37567420)
- [lard co-treated with Cholesterol, Dietary co-treated with Dietary Sucrose co-treated with Fructose co-treated with Glucose co-treated with Glyphosate] results in increased expression of IFI206 mRNA (PMID 37567420)
- [lard co-treated with Cholesterol, Dietary co-treated with Dietary Sucrose co-treated with Fructose co-treated with Glucose co-treated with Glyphosate] results in increased expression of IFI27L2A mRNA (PMID 37567420)
- fucoxanthin inhibits the reaction [Glucose results in increased expression of IFI44 mRNA] (PMID 33448797)
- [lard co-treated with Cholesterol, Dietary co-treated with Dietary Sucrose co-treated with Fructose co-treated with Glucose co-treated with Glyphosate] results in increased expression of IFI47 mRNA (PMID 37567420)
- [lard co-treated with Cholesterol, Dietary co-treated with Dietary Sucrose co-treated with Fructose co-treated with Glucose co-treated with Glyphosate] results in increased expression of IFIT1 mRNA (PMID 37567420)
- [lard co-treated with Cholesterol, Dietary co-treated with Dietary Sucrose co-treated with Fructose co-treated with Glucose co-treated with Glyphosate] results in increased expression of IFIT2 mRNA (PMID 37567420)
- [lard co-treated with Cholesterol, Dietary co-treated with Dietary Sucrose co-treated with Fructose co-treated with Glucose co-treated with Glyphosate] results in increased expression of IFIT3 mRNA (PMID 37567420)
- [lard co-treated with Cholesterol, Dietary co-treated with Dietary Sucrose co-treated with Fructose co-treated with Glucose co-treated with Glyphosate] results in increased expression of IFIT3B mRNA (PMID 37567420)
- [lard co-treated with Cholesterol, Dietary co-treated with Dietary Sucrose co-treated with Fructose co-treated with Glucose co-treated with Glyphosate] results in increased expression of IFITM7 mRNA (PMID 37567420)
- [lard co-treated with Cholesterol, Dietary co-treated with Dietary Sucrose co-treated with Fructose co-treated with Glucose] results in decreased expression of IFITM7 mRNA (PMID 37567420)
- [IL1B protein co-treated with IFNG protein] promotes the reaction [Glucose results in increased secretion of INS protein] (PMID 10967106)
- [imeglimin co-treated with Glucose] results in increased expression of IGF1R mRNA (PMID 34588186)
- [lard co-treated with Cholesterol, Dietary co-treated with Dietary Sucrose co-treated with Fructose co-treated with Glucose] results in decreased expression of IGF2BP1 mRNA (PMID 37567420)
- [lard co-treated with Cholesterol, Dietary co-treated with Dietary Sucrose co-treated with Fructose co-treated with Glucose co-treated with 2,4-Dichlorophenoxyacetic Acid] results in increased expression of IGFN1 mRNA (PMID 37567420)
- [lard co-treated with Cholesterol, Dietary co-treated with Dietary Sucrose co-treated with Fructose co-treated with Glucose co-treated with Glyphosate] results in decreased expression of IGHM mRNA (PMID 37567420)
- [lard co-treated with Cholesterol, Dietary co-treated with Dietary Sucrose co-treated with Fructose co-treated with Glucose co-treated with 2,4-Dichlorophenoxyacetic Acid] results in increased expression of IGHV10-1 mRNA (PMID 37567420)
- [lard co-treated with Cholesterol, Dietary co-treated with Dietary Sucrose co-treated with Fructose co-treated with Glucose co-treated with Herbicides] results in increased expression of IGHV1-20 mRNA (PMID 37567420)
- [lard co-treated with Cholesterol, Dietary co-treated with Dietary Sucrose co-treated with Fructose co-treated with Glucose co-treated with Herbicides] results in increased expression of IGHV1-36 mRNA (PMID 37567420)
- [lard co-treated with Cholesterol, Dietary co-treated with Dietary Sucrose co-treated with Fructose co-treated with Glucose] results in decreased expression of IGHV1-54 mRNA (PMID 37567420)
- [lard co-treated with Cholesterol, Dietary co-treated with Dietary Sucrose co-treated with Fructose co-treated with Glucose co-treated with 2,4-Dichlorophenoxyacetic Acid] results in increased expression of IGHV1-58 mRNA (PMID 37567420)
- [lard co-treated with Cholesterol, Dietary co-treated with Dietary Sucrose co-treated with Fructose co-treated with Glucose co-treated with Herbicides] results in increased expression of IGHV1-64 mRNA (PMID 37567420)
- [lard co-treated with Cholesterol, Dietary co-treated with Dietary Sucrose co-treated with Fructose co-treated with Glucose co-treated with Glyphosate] results in increased expression of IGHV1-74 mRNA (PMID 37567420)
- [lard co-treated with Cholesterol, Dietary co-treated with Dietary Sucrose co-treated with Fructose co-treated with Glucose] results in decreased expression of IGHV1-76 mRNA (PMID 37567420)
- [lard co-treated with Cholesterol, Dietary co-treated with Dietary Sucrose co-treated with Fructose co-treated with Glucose co-treated with 2,4-Dichlorophenoxyacetic Acid] results in increased expression of IGHV1-80 mRNA (PMID 37567420)
- [lard co-treated with Cholesterol, Dietary co-treated with Dietary Sucrose co-treated with Fructose co-treated with Glucose] results in decreased expression of IGHV1-80 mRNA (PMID 37567420)
- [lard co-treated with Cholesterol, Dietary co-treated with Dietary Sucrose co-treated with Fructose co-treated with Glucose co-treated with Herbicides] results in increased expression of IGHV3-1 mRNA (PMID 37567420)
- [lard co-treated with Cholesterol, Dietary co-treated with Dietary Sucrose co-treated with Fructose co-treated with Glucose co-treated with 2,4-Dichlorophenoxyacetic Acid] results in increased expression of IGHV5-9-1 mRNA (PMID 37567420)
- [lard co-treated with Cholesterol, Dietary co-treated with Dietary Sucrose co-treated with Fructose co-treated with Glucose co-treated with 2,4-Dichlorophenoxyacetic Acid] results in increased expression of IGHV7-1 mRNA (PMID 37567420)
- [lard co-treated with Cholesterol, Dietary co-treated with Dietary Sucrose co-treated with Fructose co-treated with Glucose] results in decreased expression of IGHV7-1 mRNA (PMID 37567420)
- [lard co-treated with Cholesterol, Dietary co-treated with Dietary Sucrose co-treated with Fructose co-treated with Glucose co-treated with 2,4-Dichlorophenoxyacetic Acid] results in decreased expression of IGKV1-133 mRNA (PMID 37567420)
- [lard co-treated with Cholesterol, Dietary co-treated with Dietary Sucrose co-treated with Fructose co-treated with Glucose] results in decreased expression of IGKV1-135 mRNA (PMID 37567420)
- [lard co-treated with Cholesterol, Dietary co-treated with Dietary Sucrose co-treated with Fructose co-treated with Glucose co-treated with Glyphosate] results in increased expression of IGKV14-100 mRNA (PMID 37567420)
- [lard co-treated with Cholesterol, Dietary co-treated with Dietary Sucrose co-treated with Fructose co-treated with Glucose] results in decreased expression of IGKV14-100 mRNA (PMID 37567420)
- [lard co-treated with Cholesterol, Dietary co-treated with Dietary Sucrose co-treated with Fructose co-treated with Glucose co-treated with 2,4-Dichlorophenoxyacetic Acid] results in increased expression of IGKV15-103 mRNA (PMID 37567420)
- [lard co-treated with Cholesterol, Dietary co-treated with Dietary Sucrose co-treated with Fructose co-treated with Glucose co-treated with 2,4-Dichlorophenoxyacetic Acid] results in increased expression of IGKV1-88 mRNA (PMID 37567420)
- [lard co-treated with Cholesterol, Dietary co-treated with Dietary Sucrose co-treated with Fructose co-treated with Glucose] results in increased expression of IGKV2-112 mRNA (PMID 37567420)
- [lard co-treated with Cholesterol, Dietary co-treated with Dietary Sucrose co-treated with Fructose co-treated with Glucose] results in decreased expression of IGKV3-12 mRNA (PMID 37567420)
- [lard co-treated with Cholesterol, Dietary co-treated with Dietary Sucrose co-treated with Fructose co-treated with Glucose co-treated with Herbicides] results in increased expression of IGKV3-5 mRNA (PMID 37567420)
- [lard co-treated with Cholesterol, Dietary co-treated with Dietary Sucrose co-treated with Fructose co-treated with Glucose co-treated with Glyphosate] results in increased expression of IGKV3-7 mRNA (PMID 37567420)
- [lard co-treated with Cholesterol, Dietary co-treated with Dietary Sucrose co-treated with Fructose co-treated with Glucose] results in decreased expression of IGKV4-53 mRNA (PMID 37567420)
- [lard co-treated with Cholesterol, Dietary co-treated with Dietary Sucrose co-treated with Fructose co-treated with Glucose co-treated with Glyphosate] results in decreased expression of IGKV4-55 mRNA (PMID 37567420)
- [lard co-treated with Cholesterol, Dietary co-treated with Dietary Sucrose co-treated with Fructose co-treated with Glucose co-treated with Glyphosate] results in increased expression of IGKV4-57 mRNA (PMID 37567420)
- [lard co-treated with Cholesterol, Dietary co-treated with Dietary Sucrose co-treated with Fructose co-treated with Glucose co-treated with Glyphosate] results in increased expression of IGKV4-61 mRNA (PMID 37567420)
- [lard co-treated with Cholesterol, Dietary co-treated with Dietary Sucrose co-treated with Fructose co-treated with Glucose] results in decreased expression of IGKV4-61 mRNA (PMID 37567420)
- [lard co-treated with Cholesterol, Dietary co-treated with Dietary Sucrose co-treated with Fructose co-treated with Glucose co-treated with Herbicides] results in increased expression of IGKV4-63 mRNA (PMID 37567420)
- [lard co-treated with Cholesterol, Dietary co-treated with Dietary Sucrose co-treated with Fructose co-treated with Glucose co-treated with Herbicides] results in increased expression of IGKV4-70 mRNA (PMID 37567420)
- [lard co-treated with Cholesterol, Dietary co-treated with Dietary Sucrose co-treated with Fructose co-treated with Glucose] results in decreased expression of IGKV4-70 mRNA (PMID 37567420)
- [lard co-treated with Cholesterol, Dietary co-treated with Dietary Sucrose co-treated with Fructose co-treated with Glucose co-treated with 2,4-Dichlorophenoxyacetic Acid] results in increased expression of IGKV4-86 mRNA (PMID 37567420)
- [lard co-treated with Cholesterol, Dietary co-treated with Dietary Sucrose co-treated with Fructose co-treated with Glucose] results in decreased expression of IGKV4-90 mRNA (PMID 37567420)
- [lard co-treated with Cholesterol, Dietary co-treated with Dietary Sucrose co-treated with Fructose co-treated with Glucose co-treated with 2,4-Dichlorophenoxyacetic Acid] results in increased expression of IGKV5-45 mRNA (PMID 37567420)
- [lard co-treated with Cholesterol, Dietary co-treated with Dietary Sucrose co-treated with Fructose co-treated with Glucose] results in decreased expression of IGKV6-23 mRNA (PMID 37567420)
- [lard co-treated with Cholesterol, Dietary co-treated with Dietary Sucrose co-treated with Fructose co-treated with Glucose] results in decreased expression of IGKV6-25 mRNA (PMID 37567420)
- [lard co-treated with Cholesterol, Dietary co-treated with Dietary Sucrose co-treated with Fructose co-treated with Glucose co-treated with 2,4-Dichlorophenoxyacetic Acid] results in increased expression of IGKV6-32 mRNA (PMID 37567420)
- [lard co-treated with Cholesterol, Dietary co-treated with Dietary Sucrose co-treated with Fructose co-treated with Glucose co-treated with 2,4-Dichlorophenoxyacetic Acid] results in increased expression of IGKV8-24 mRNA (PMID 37567420)
- [lard co-treated with Cholesterol, Dietary co-treated with Dietary Sucrose co-treated with Fructose co-treated with Glucose co-treated with Herbicides] results in increased expression of IGLC2 mRNA (PMID 37567420)
- [lard co-treated with Cholesterol, Dietary co-treated with Dietary Sucrose co-treated with Fructose co-treated with Glucose co-treated with Herbicides] results in increased expression of IGLV1 mRNA (PMID 37567420)
